One subsystem of Feist2014 - Geobacter metallireducens GS-15 metabolism (BioModels MODEL2204190002), a genome-scale metabolic model of Geobacter metallireducens: 48 reactions and 38 genes.

reaction | equation | compartment | EC | gene rule | PMID
acetyl-CoA acyltransferase (hexadecanoyl-CoA), (r) | 3-Oxooctadecanoyl-CoA + CoA ⇌ Acetyl-CoA + Palmitoyl-CoA (n-C16:0CoA) | cytosol | 2.3.1.16 | Gmet_2074 or Gmet_0144 or Gmet_2197 or Gmet_2213 or Gmet_2268 or Gmet_1719 or Gmet_3302 | -
acetyl-CoA C-acetyltransferase | 2 Acetyl-CoA ⇌ Acetoacetyl-CoA + CoA | cytosol | 2.3.1.9 | Gmet_2213 or Gmet_1719 or Gmet_0144 or Gmet_2197 or Gmet_2268 or Gmet_2074 or Gmet_3302 | -
3-hydroxyacyl-CoA dehydrogenase (acetoacetyl-CoA) | Acetoacetyl-CoA + H+ + NADH ⇌ (S)-3-Hydroxybutanoyl-CoA + NAD+ | cytosol | 1.1.1.35 | Gmet_2203 or Gmet_1717 or Gmet_2072 or Gmet_2269 | -
3-hydroxyacyl-CoA dehydratase (3-hydroxybutanoyl-CoA) | (S)-3-Hydroxybutanoyl-CoA ⇌ Crotonoyl-CoA + H2O | cytosol | 4.2.1.17 | Gmet_1716 or Gmet_2071 or Gmet_2196 or Gmet_2224 or Gmet_2057 or Gmet_1572 or Gmet_2207 or Gmet_3305 or Gmet_2212 or Gmet_2195 or Gmet_3284 or Gmet_1575 or Gmet_2204 | -
acyl-CoA dehydrogenase (butanoyl-CoA) | Butanoyl-CoA + FAD ⇌ Crotonoyl-CoA + FADH2 | cytosol | 1.3.99.2 | Gmet_1715 or Gmet_2199 or Gmet_1710 or Gmet_3306 or Gmet_3307 or Gmet_2198 or Gmet_2270 or Gmet_2211 | -
acetyl-CoA C-acyltransferase (butanoyl-CoA) (r) | Acetyl-CoA + Butanoyl-CoA ⇌ 3-Oxohexanoyl-CoA + CoA | cytosol | 2.3.1.16 | Gmet_2074 or Gmet_0144 or Gmet_2197 or Gmet_2213 or Gmet_2268 or Gmet_1719 or Gmet_3302 | -
3-hydroxyacyl-CoA dehydrogenase (3-oxohexanoyl-CoA) | 3-Oxohexanoyl-CoA + H+ + NADH ⇌ (S)-3-Hydroxyhexanoyl-CoA + NAD+ | cytosol | 1.1.1.35 | Gmet_2203 or Gmet_1717 or Gmet_2072 or Gmet_2269 | -
3-hydroxyacyl-CoA dehydratase (3-hydroxyhexanoyl-CoA) | (S)-3-Hydroxyhexanoyl-CoA ⇌ H2O + trans-Hex-2-enoyl-CoA | cytosol | 4.2.1.17 | Gmet_1716 or Gmet_2204 or Gmet_2196 or Gmet_1572 or Gmet_3284 or Gmet_2071 or Gmet_2207 or Gmet_2195 or Gmet_2212 or Gmet_2224 or Gmet_2057 or Gmet_3305 or Gmet_1575 | -
acyl-CoA dehydrogenase (hexanoyl-CoA) | FAD + Hexanoyl-CoA (n-C6:0CoA) ⇌ FADH2 + trans-Hex-2-enoyl-CoA | cytosol | 1.3.99.3 | Gmet_1715 or Gmet_2199 or Gmet_1710 or Gmet_3306 or Gmet_3307 or Gmet_2198 or Gmet_2270 or Gmet_2211 | -
acetyl-CoA C-acyltransferase (hexanoyl-CoA) (r) | Acetyl-CoA + Hexanoyl-CoA (n-C6:0CoA) ⇌ 3-Oxooctanoyl-CoA + CoA | cytosol | 2.3.1.16 | Gmet_2074 or Gmet_0144 or Gmet_2197 or Gmet_2213 or Gmet_2268 or Gmet_1719 or Gmet_3302 | -
3-hydroxyacyl-CoA dehydrogenase (3-oxooctanoyl-CoA) | 3-Oxooctanoyl-CoA + H+ + NADH ⇌ (S)-3-Hydroxyoctanoyl-CoA + NAD+ | cytosol | 1.1.1.35 | Gmet_2203 or Gmet_1717 or Gmet_2072 or Gmet_2269 | -
3-hydroxyacyl-CoA dehydratase (3-hydroxyoctanoyl-CoA) | (S)-3-Hydroxyoctanoyl-CoA ⇌ H2O + trans-Oct-2-enoyl-CoA | cytosol | 4.2.1.17 | Gmet_1716 or Gmet_2204 or Gmet_2196 or Gmet_1572 or Gmet_3284 or Gmet_2071 or Gmet_2207 or Gmet_2195 or Gmet_2212 or Gmet_2224 or Gmet_2057 or Gmet_3305 or Gmet_1575 | -
acyl-CoA dehydrogenase (octanoyl-CoA) | FAD + Octanoyl-CoA (n-C8:0CoA) ⇌ FADH2 + trans-Oct-2-enoyl-CoA | cytosol | 1.3.99.3 | Gmet_1715 or Gmet_2199 or Gmet_1710 or Gmet_3306 or Gmet_3307 or Gmet_2198 or Gmet_2270 or Gmet_2211 | -
acetyl-CoA C-acyltransferase (octanoyl-CoA) (r) | Acetyl-CoA + Octanoyl-CoA (n-C8:0CoA) ⇌ 3-Oxodecanoyl-CoA + CoA | cytosol | 2.3.1.16 | Gmet_2074 or Gmet_0144 or Gmet_2197 or Gmet_2213 or Gmet_2268 or Gmet_1719 or Gmet_3302 | -
3-hydroxyacyl-CoA dehydrogenase (3-oxodecanoyl-CoA) | 3-Oxodecanoyl-CoA + H+ + NADH ⇌ (S)-3-Hydroxydecanoyl-CoA + NAD+ | cytosol | 1.1.1.35 | Gmet_2203 or Gmet_1717 or Gmet_2072 or Gmet_2269 | -
3-hydroxyacyl-CoA dehydratase (3-hydroxydecanoyl-CoA) | (S)-3-Hydroxydecanoyl-CoA ⇌ trans-Dec-2-enoyl-CoA + H2O | cytosol | 4.2.1.17 | Gmet_1716 or Gmet_2204 or Gmet_2196 or Gmet_1572 or Gmet_3284 or Gmet_2071 or Gmet_2207 or Gmet_2195 or Gmet_2212 or Gmet_2224 or Gmet_2057 or Gmet_3305 or Gmet_1575 | -
acyl-CoA dehydrogenase (decanoyl-CoA) | Decanoyl-CoA (n-C10:0CoA) + FAD ⇌ trans-Dec-2-enoyl-CoA + FADH2 | cytosol | 1.3.99.3 | Gmet_1715 or Gmet_2199 or Gmet_1710 or Gmet_3306 or Gmet_3307 or Gmet_2198 or Gmet_2270 or Gmet_2211 | -
acetyl-CoA C-acyltransferase (decanoyl-CoA) (r) | Acetyl-CoA + Decanoyl-CoA (n-C10:0CoA) ⇌ 3-Oxododecanoyl-CoA + CoA | cytosol | 2.3.1.16 | Gmet_2074 or Gmet_0144 or Gmet_2197 or Gmet_2213 or Gmet_2268 or Gmet_1719 or Gmet_3302 | -
3-hydroxyacyl-CoA dehydrogenase (3-oxododecanoyl-CoA) | 3-Oxododecanoyl-CoA + H+ + NADH ⇌ (S)-3-Hydroxydodecanoyl-CoA + NAD+ | cytosol | 1.1.1.35 | Gmet_2203 or Gmet_1717 or Gmet_2072 or Gmet_2269 | -
3-hydroxyacyl-CoA dehydratase (3-hydroxydodecanoyl-CoA) | (S)-3-Hydroxydodecanoyl-CoA ⇌ trans-Dodec-2-enoyl-CoA + H2O | cytosol | 4.2.1.17 | Gmet_1716 or Gmet_2071 or Gmet_2196 or Gmet_2224 or Gmet_2057 or Gmet_1572 or Gmet_2207 or Gmet_3305 or Gmet_2212 or Gmet_2195 or Gmet_3284 or Gmet_1575 or Gmet_2204 | -
acyl-CoA dehydrogenase (dodecanoyl-CoA) | Dodecanoyl-CoA (n-C12:0CoA) + FAD ⇌ trans-Dodec-2-enoyl-CoA + FADH2 | cytosol | 1.3.99.3 | Gmet_1715 or Gmet_2199 or Gmet_1710 or Gmet_3306 or Gmet_3307 or Gmet_2198 or Gmet_2270 or Gmet_2211 | -
acetyl-CoA C-acyltransferase (dodecanoyl-CoA) (r) | Acetyl-CoA + Dodecanoyl-CoA (n-C12:0CoA) ⇌ 3-Oxotetradecanoyl-CoA + CoA | cytosol | 2.3.1.16 | Gmet_2074 or Gmet_0144 or Gmet_2197 or Gmet_2213 or Gmet_2268 or Gmet_1719 or Gmet_3302 | -
3-hydroxyacyl-CoA dehydrogenase (3-oxotetradecanoyl-CoA) | 3-Oxotetradecanoyl-CoA + H+ + NADH ⇌ (S)-3-Hydroxytetradecanoyl-CoA + NAD+ | cytosol | 1.1.1.35 | Gmet_2203 or Gmet_1717 or Gmet_2072 or Gmet_2269 | -
3-hydroxyacyl-CoA dehydratase (3-hydroxytetradecanoyl-CoA) | (S)-3-Hydroxytetradecanoyl-CoA ⇌ H2O + trans-Tetradec-2-enoyl-CoA | cytosol | 4.2.1.17 | Gmet_1716 or Gmet_2204 or Gmet_2196 or Gmet_1572 or Gmet_3284 or Gmet_2071 or Gmet_2207 or Gmet_2195 or Gmet_2212 or Gmet_2224 or Gmet_2057 or Gmet_3305 or Gmet_1575 | -
acyl-CoA dehydrogenase (tetradecanoyl-CoA) | FAD + Tetradecanoyl-CoA (n-C14:0CoA) ⇌ FADH2 + trans-Tetradec-2-enoyl-CoA | cytosol | 1.3.99.3 | Gmet_1715 or Gmet_2199 or Gmet_1710 or Gmet_3306 or Gmet_3307 or Gmet_2198 or Gmet_2270 or Gmet_2211 | -
3-cis-2-trans-enoyl-CoA isomerase | Tetradecenoyl-CoA (n-C14:1CoA) ⇌ trans-Tetradec-2-enoyl-CoA | cytosol | 5.3.3.8 | Gmet_1716 or Gmet_2071 or Gmet_1572 or Gmet_2207 or Gmet_3305 or Gmet_2212 or Gmet_2195 or Gmet_3284 or Gmet_1575 or Gmet_2204 or Gmet_2196 or Gmet_2224 or Gmet_2057 | -
acetyl-CoA C-acyltransferase (tetradecanoyl-CoA) (r) | Acetyl-CoA + Tetradecanoyl-CoA (n-C14:0CoA) ⇌ 3-Oxohexadecanoyl-CoA + CoA | cytosol | 2.3.1.16 | Gmet_2074 or Gmet_0144 or Gmet_2197 or Gmet_2213 or Gmet_2268 or Gmet_1719 or Gmet_3302 | -
3-hydroxyacyl-CoA dehydrogenase (3-oxohexadecanoyl-CoA) | 3-Oxohexadecanoyl-CoA + H+ + NADH ⇌ (S)-3-Hydroxyhexadecanoyl-CoA + NAD+ | cytosol | 1.1.1.35 | Gmet_2203 or Gmet_1717 or Gmet_2072 or Gmet_2269 | -
3-hydroxyacyl-CoA dehydratase (3-hydroxyhexadecanoyl-CoA) | (S)-3-Hydroxyhexadecanoyl-CoA ⇌ H2O + trans-Hexadec-2-enoyl-CoA | cytosol | 4.2.1.17 | Gmet_1716 or Gmet_2204 or Gmet_2196 or Gmet_1572 or Gmet_3284 or Gmet_2071 or Gmet_2207 or Gmet_2195 or Gmet_2212 or Gmet_2224 or Gmet_2057 or Gmet_3305 or Gmet_1575 | -
acyl-CoA dehydrogenase (hexadecanoyl-CoA) | FAD + Palmitoyl-CoA (n-C16:0CoA) ⇌ FADH2 + trans-Hexadec-2-enoyl-CoA | cytosol | 1.3.99.3 | Gmet_1715 or Gmet_2199 or Gmet_1710 or Gmet_3306 or Gmet_3307 or Gmet_2198 or Gmet_2270 or Gmet_2211 | -
3-cis-2-trans-enoyl-CoA isomerase | Hexadecenoyl-CoA (n-C16:1CoA) ⇌ trans-Hexadec-2-enoyl-CoA | cytosol | 5.3.3.8 | Gmet_1716 or Gmet_2071 or Gmet_1572 or Gmet_2207 or Gmet_3305 or Gmet_2212 or Gmet_2195 or Gmet_3284 or Gmet_1575 or Gmet_2204 or Gmet_2196 or Gmet_2224 or Gmet_2057 | -
acetyl-CoA C-acyltransferase (3-oxovaleryl-CoA) | Acetyl-CoA + Propanoyl-CoA ⇌ 3-Ocopentanoyl-CoA + CoA | cytosol | - | Gmet_2074 or Gmet_0144 or Gmet_2197 or Gmet_2213 or Gmet_2268 or Gmet_1719 or Gmet_3302 | -
3-hydroxyacyl-CoA dehydrogenase (3-hydroxyacyl-CoA dehydrogenase (3-oxovaleryl-CoA)) | 3-Ocopentanoyl-CoA + H+ + NADH ⇌ 3-Hydroxypentoyl-CoA + NAD+ | cytosol | - | Gmet_2203 or Gmet_1717 or Gmet_2269 or Gmet_2072 | -
3-hydroxyacyl-CoA dehydratase (3-hydroxypentanoyl-CoA) | 3-Hydroxypentoyl-CoA ⇌ H2O + Pent-2-enoyl-CoA | cytosol | 4.2.1.17 | Gmet_1716 or Gmet_2071 or Gmet_2196 or Gmet_2224 or Gmet_2057 or Gmet_1572 or Gmet_2207 or Gmet_3305 or Gmet_2212 or Gmet_2195 or Gmet_3284 or Gmet_1575 or Gmet_2204 | -
fatty-acid-CoA ligase (decanoate transport via vectoral Co-A coupling) | ATP [cytosol] + CoA [cytosol] + Decanoate (n-C10:0) [periplasm] + H+ [periplasm] → AMP [cytosol] + Decanoyl-CoA (n-C10:0CoA) [cytosol] + H+ [cytosol] + Diphosphate [cytosol] | several | 6.2.1.3 | Gmet_0256 or Gmet_2229 or Gmet_2692 or Gmet_2246 or Gmet_1469 or Gmet_2252 | -
fatty-acid-CoA ligase (dodecanoate transport via vectoral Co-A coupling) | ATP [cytosol] + CoA [cytosol] + Dodecanoate (n-C12:0) [periplasm] + H+ [periplasm] → AMP [cytosol] + Dodecanoyl-CoA (n-C12:0CoA) [cytosol] + H+ [cytosol] + Diphosphate [cytosol] | several | 6.2.1.3 | Gmet_0256 or Gmet_2229 or Gmet_2692 or Gmet_2246 or Gmet_1469 or Gmet_2252 | -
fatty-acid-CoA ligase (tetradecanoate transport via vectoral Co-A coupling) | ATP [cytosol] + CoA [cytosol] + H+ [periplasm] + tetradecanoate (n-C14:0) [periplasm] → AMP [cytosol] + H+ [cytosol] + Diphosphate [cytosol] + Tetradecanoyl-CoA (n-C14:0CoA) [cytosol] | several | 6.2.1.3 | Gmet_0256 or Gmet_2229 or Gmet_2692 or Gmet_2246 or Gmet_1469 or Gmet_2252 | -
fatty-acid-CoA ligase (tetradecenoate transport via vectoral Co-A coupling) | ATP [cytosol] + CoA [cytosol] + H+ [periplasm] + tetradecenoate (n-C14:1) [periplasm] → AMP [cytosol] + H+ [cytosol] + Diphosphate [cytosol] + Tetradecenoyl-CoA (n-C14:1CoA) [cytosol] | several | 6.2.1.3 | Gmet_0256 or Gmet_2229 or Gmet_2692 or Gmet_2246 or Gmet_1469 or Gmet_2252 | -
fatty-acid-CoA ligase (hexadecanoate transport via vectoral Co-A coupling) | ATP [cytosol] + CoA [cytosol] + H+ [periplasm] + Hexadecanoate (n-C16:0) [periplasm] → AMP [cytosol] + H+ [cytosol] + Palmitoyl-CoA (n-C16:0CoA) [cytosol] + Diphosphate [cytosol] | several | 6.2.1.3 | Gmet_0256 or Gmet_2229 or Gmet_2692 or Gmet_2246 or Gmet_1469 or Gmet_2252 | -
fatty-acid-CoA ligase (hexadecenoate transport via vectoral Co-A coupling) | ATP [cytosol] + CoA [cytosol] + H+ [periplasm] + Hexadecenoate (n-C16:1) [periplasm] → AMP [cytosol] + H+ [cytosol] + Hexadecenoyl-CoA (n-C16:1CoA) [cytosol] + Diphosphate [cytosol] | several | 6.2.1.3 | Gmet_0256 or Gmet_2229 or Gmet_2692 or Gmet_2246 or Gmet_1469 or Gmet_2252 | -
fatty-acid-CoA ligase (octadecanoate transport via vectoral Co-A coupling) | ATP [cytosol] + CoA [cytosol] + H+ [periplasm] + octadecanoate (n-C18:0) [periplasm] → AMP [cytosol] + H+ [cytosol] + Diphosphate [cytosol] + Stearoyl-CoA (n-C18:0CoA) [cytosol] | several | 6.2.1.3 | Gmet_0256 or Gmet_2229 or Gmet_2692 or Gmet_2246 or Gmet_1469 or Gmet_2252 | -
acyl-CoA dehydrogenase (octadecanoyl-CoA) | FAD + Stearoyl-CoA (n-C18:0CoA) ⇌ FADH2 + trans-Octadec-2-enoyl-CoA | cytosol | 1.3.99.3 | Gmet_1715 or Gmet_2199 or Gmet_1710 or Gmet_3306 or Gmet_3307 or Gmet_2198 or Gmet_2270 or Gmet_2211 | -
3-cis-2-trans-enoyl-CoA isomerase | Octadecenoyl-CoA (n-C18:1CoA) ⇌ trans-Octadec-2-enoyl-CoA | cytosol | 5.3.3.8 | Gmet_1716 or Gmet_2071 or Gmet_1572 or Gmet_2207 or Gmet_3305 or Gmet_2212 or Gmet_2195 or Gmet_3284 or Gmet_1575 or Gmet_2204 or Gmet_2196 or Gmet_2224 or Gmet_2057 | -
3-hydroxyacyl-CoA dehydratase (3-hydroxyoctadecanoyl-CoA) | (S)-3-Hydroxyoctadecanoyl-CoA ⇌ H2O + trans-Octadec-2-enoyl-CoA | cytosol | 4.2.1.17 | Gmet_1716 or Gmet_2071 or Gmet_2196 or Gmet_2224 or Gmet_2057 or Gmet_1572 or Gmet_2207 or Gmet_3305 or Gmet_2212 or Gmet_2195 or Gmet_3284 or Gmet_1575 or Gmet_2204 | -
fatty-acid-CoA ligase (octadecenoate transport via vectoral Co-A coupling) | ATP [cytosol] + CoA [cytosol] + H+ [periplasm] + octadecenoate (n-C18:1) [periplasm] → AMP [cytosol] + H+ [cytosol] + Octadecenoyl-CoA (n-C18:1CoA) [cytosol] + Diphosphate [cytosol] | several | 6.2.1.3 | Gmet_0256 or Gmet_2229 or Gmet_2692 or Gmet_2246 or Gmet_1469 or Gmet_2252 | -
fatty-acid-CoA ligase (hexanoate transport via vectoral Co-A coupling) | ATP [cytosol] + CoA [cytosol] + H+ [periplasm] + Hexanoate (n-C6:0) [periplasm] → AMP [cytosol] + H+ [cytosol] + Hexanoyl-CoA (n-C6:0CoA) [cytosol] + Diphosphate [cytosol] | several | 6.2.1.3 | Gmet_0256 or Gmet_2229 or Gmet_2692 or Gmet_2246 or Gmet_1469 or Gmet_2252 | -
fatty-acid-CoA ligase (octanoate transport via vectoral Co-A coupling) | ATP [cytosol] + CoA [cytosol] + H+ [periplasm] + octanoate (n-C8:0) [periplasm] → AMP [cytosol] + H+ [cytosol] + Octanoyl-CoA (n-C8:0CoA) [cytosol] + Diphosphate [cytosol] | several | 6.2.1.3 | Gmet_0256 or Gmet_2229 or Gmet_2692 or Gmet_2246 or Gmet_1469 or Gmet_2252 | -
3-hydroxyacyl-CoA dehydrogenase (3-oxooctadecanoyl-CoA), peroxisomal | 3-Oxooctadecanoyl-CoA + H+ + NADH ⇌ (S)-3-Hydroxyoctadecanoyl-CoA + NAD+ | cytosol | 1.1.1.35 | Gmet_2203 or Gmet_1717 or Gmet_2072 or Gmet_2269 | -

Genes: Gmet_2213, Gmet_1719, Gmet_0144, Gmet_2197, Gmet_2268, Gmet_2074, Gmet_3302, Gmet_1715, Gmet_2199, Gmet_1710, Gmet_3306, Gmet_3307, Gmet_2198, Gmet_2270, Gmet_2211, Gmet_1716, Gmet_2071, Gmet_1572, Gmet_2207, Gmet_3305, Gmet_2212, Gmet_2195, Gmet_3284, Gmet_1575, Gmet_2204, Gmet_2196, Gmet_2224, Gmet_2057, Gmet_0256, Gmet_2229, Gmet_2692, Gmet_2246, Gmet_1469, Gmet_2252, Gmet_2203, Gmet_1717, Gmet_2072, Gmet_2269

Subsystem: Membrane Lipid Metabolism